# dCDP
KEGG compound C00705
Also called: 2'-Deoxycytidine diphosphate; 2'-Deoxycytidine 5'-diphosphate

Properties:
Formula: C9H15N3O10P2
Exact mass: 387.0233
Mol weight: 387.18

Reactions:
ATP + dCMP <=> ADP + dCDP (R01665, EC 2.7.4.14, 2.7.4.25)
dCDP + H2O <=> dCMP + Orthophosphate (R01667, EC 3.6.1.12)
dCDP + Thioredoxin disulfide + H2O <=> Thioredoxin + CDP (R02024, EC 1.17.4.1)
ATP + dCDP <=> ADP + dCTP (R02326, EC 2.7.4.6)

Pathways:
Pyrimidine metabolism (map00240)
Metabolic pathways (map01100)
Nucleotide metabolism (map01232)

Modules:
Deoxyribonucleotide biosynthesis, ADP/GDP/CDP/UDP => dATP/dGTP/dCTP/dUTP (M00053)

Classification:
Compounds with biological roles > Nucleic acids > Nucleotides > Deoxyribonucleotides

Cross-references:
CAS: 800-73-7
PubChem: 3972
ChEBI: 28846
PDB-CCD: YYY[PDBj]
J-GLOBAL: J247.701G
